L-asparagine biosynthesis in Cricetulus griseus (Chinese hamster) (Cricetulus barabensis griseus)

Class: Amino-acid biosynthesis

Sub-pathway: L-asparagine from L-aspartate (L-Gln route)
Step 1 of 1: Asparagine synthetase [glutamine-hydrolyzing], gene ASNS, UniProt P19891, EC 3.5.1.2, 6.3.5.4
  L-aspartate + L-glutamine + ATP + H2O => L-asparagine + L-glutamate + AMP + diphosphate + H(+) [RHEA:12228]
  L-glutamine + H2O => L-glutamate + NH4(+) [RHEA:15889]
  L-aspartate + NH4(+) + ATP => L-asparagine + AMP + diphosphate + H(+) [RHEA:11372]
  Function: Catalyzes the ATP-dependent synthesis of L-asparagine from L-aspartate, using L-glutamine as a source of nitrogen. Can also use ammonia as the nitrogen source in vitro.
